A compound

Properties:
- Formula: C2H8NO4P
- Exact mass: 141.0191
- Mol weight: 141.06

Reactions:
- 2-Aminoethylphosphonate <=> this compound (R04249, EC 1.1.99.-)
- this compound <=> Lipophosphonoglycan (R04924)
- this compound + Oxygen <=> Glycine + Orthophosphate (R10722, EC 1.13.11.78)
- 2-Aminoethylphosphonate + 2-Oxoglutarate + Oxygen <=> this compound + Succinate + CO2 (R10724, EC 1.14.11.46)

Pathways:
- Phosphonate and phosphinate metabolism (map00440)
- Metabolic pathways (map01100)

This compound is (2-Amino-1-hydroxyethyl)phosphonate.
KEGG compound C05678
Also called: 1-Hydroxy-2-aminoethylphosphonate

Cross-references:
- PubChem: 7985
- NIKKAJI: J431.383F
